Reaction: 1-Phosphatidyl-1D-myo-inositol 4,5-bisphosphate(18:2(9Z,12Z)/18:2(9Z,12Z)) + ADP = 1-Phosphatidyl-1D-myo-inositol 4-phosphate(18:2(9Z,12Z)/18:2(9Z,12Z)) + ATP
Not balanced or not checked.
Compounds:
- 1-Phosphatidyl-1D-myo-inositol 4,5-bisphosphate(18:2(9Z,12Z)/18:2(9Z,12Z)) (MNXM1093654; biggM:pail45p182_9_12)
- ADP (MNXM40333; chebi:456216), C10H12N5O10P2, charge -3, SMILES NC1=NC=NC2=C1N=CN2[C@@H]1O[C@H](COP(=O)([O-])OP(=O)([O-])[O-])[C@@H](O)[C@H]1O
- 1-Phosphatidyl-1D-myo-inositol 4-phosphate(18:2(9Z,12Z)/18:2(9Z,12Z)) (MNXM1093672; biggM:pail4p182_9_12)
- ATP (MNXM3; chebi:30616), C10H12N5O13P3, charge -4, SMILES NC1=NC=NC2=C1N=CN2[C@@H]1O[C@H](COP(=O)([O-])OP(=O)([O-])OP(=O)([O-])[O-])[C@@H](O)[C@H]1O

The same reaction in each source database:
- BiGG: ADP C10H12N5O10P2 + H+ + 1-Phosphatidyl-1D-myo-inositol 4,5-bisphosphate(18:2(9Z,12Z)/18:2(9Z,12Z)) = ATP C10H12N5O13P3 + 1-Phosphatidyl-1D-myo-inositol 4-phosphate(18:2(9Z,12Z)/18:2(9Z,12Z))

Names: Phosphatidylinositol-4-phosphate 5-kinase (18:2(9Z,12Z)/18:2(9Z,12Z))

Source identifiers: BiGG PI4P5K_LNA_LNA_c
MetaNetX MNXR160737
